Organism: Homo sapiens
Source: CollecTRI2
Regulator class: other regulator or complex
Content: signed links from curated resources and from text mining of abstracts (ExTRI2); counts in brackets are statements of an increase or a decrease

Repressed targets (2):
- HBA1 (hemoglobin subunit alpha 1): SIGNOR (0 up, 3 down); PMID 19946423
- HBB (hemoglobin subunit beta): SIGNOR (0 up, 3 down); PMID 19946423

Regulator: EIF2AK1 (eukaryotic translation initiation factor 2 alpha kinase 1)
